Ortholog: EGF-like repeat and discoidin I-like domain-containing protein 3
KEGG ortholog K24464
Symbol: EDIL3

Functional classification:
KEGG Orthology (KO) > Brite Hierarchies > Protein families: signaling and cellular processes > Domain-containing proteins not elsewhere classified
Domain-containing proteins not elsewhere classified > EGF-like domain-containing proteins > hEGF / cEGF domain-containing proteins

Genes in model organisms:
Homo sapiens (human): EDIL3
Mus musculus (house mouse): Edil3
Rattus norvegicus (rat): Edil3
Danio rerio (zebrafish): edil3b, edil3a

References:
Hidai C et al. Cloning and characterization of developmental endothelial locus-1: an embryonic endothelial cell protein that binds the alphavbeta3 integrin receptor. Genes Dev 12:21-33 (1998) PMID:9420328
